MNXR168446: reaction in the MetaNetX namespace

Reaction: diphosphate (MNXM11) + a 3-methyl fatty acyl-CoA (MNXM150962) + AMP (MNXM728294) = 3-methyl fatty acid (MNXM150948) + ATP (MNXM3) + CoA (MNXM727276)
Not balanced or not checked.
Compounds:
- diphosphate (MNXM11; chebi:33019), HO7P2, charge -3, SMILES [H]OP(=O)([O-])OP(=O)([O-])[O-]
- a 3-methyl fatty acyl-CoA (MNXM150962; chebi:83968), C25H37N7O17P3S*, charge -4, SMILES [*]C(C)CC(=O)SCCNC(=O)CCNC(=O)[C@H](O)C(C)(C)COP(=O)([O-])OP(=O)([O-])OC[C@H]1O[C@@H](N2C=NC3=C2N=CN=C3N)[C@H](O)[C@@H]1OP(=O)([O-])[O-]
- AMP (MNXM728294; chebi:456215), C10H12N5O7P, charge -2, SMILES NC1=NC=NC2=C1N=CN2[C@@H]1O[C@H](COP(=O)([O-])[O-])[C@@H](O)[C@H]1O
- 3-methyl fatty acid (MNXM150948; chebi:83972), C4H6O2*, charge -1, SMILES [*]C(C)CC(=O)[O-]
- ATP (MNXM3; chebi:30616), C10H12N5O13P3, charge -4, SMILES NC1=NC=NC2=C1N=CN2[C@@H]1O[C@H](COP(=O)([O-])OP(=O)([O-])OP(=O)([O-])[O-])[C@@H](O)[C@H]1O
- CoA (MNXM727276; chebi:57287), C21H32N7O16P3S, charge -4, SMILES CC(C)(COP(=O)([O-])OP(=O)([O-])OC[C@H]1O[C@@H](N2C=NC3=C2N=CN=C3N)[C@H](O)[C@@H]1OP(=O)([O-])[O-])[C@@H](O)C(=O)NCCC(=O)NCCS

The same reaction in each source database:
- Rhea 44004: 3-methyl fatty acid + ATP + CoA = a 3-methyl fatty acyl-CoA + AMP + diphosphate
